Ciliary TGFB/BMP signalling
Cellular signalling by primary cilia in development, organ function and disease. Zeinab Anvarian, et al. Nat Rev Nephrol. 2019 Apr;15(4):199-219. PMC6426138, Figure 6

Receptors of the transforming growth factor beta (TGFβ) and bone morphogenic protein (BMP) family are recruited to the primary cilium to activate receptor (R)–SMAD transcription factors (SMAD2/3 and SMAD1/5/8) partly via internalization of active receptors by clathrin-mediated endocytosis (CME) at the ciliary pocket. Activated R-SMADs form a trimeric complex with the co-SMAD, SMAD4, which translocate to the nucleus for targeted gene expression. TGFβ may activate ERK1/2 in the cilium independently of CME. RAB11-mediated recycling of TGFβ receptors to the primary cilium may be regulated by the subdistal appendage protein, CEP128. Feedback inhibition of ciliary TGFβ/BMP signalling is under the control of the inhibitor SMAD, SMAD7, as well as the E3 ubiquitin ligase, SMURF1. Ciliary TGFβ receptors may further stimulate the hedgehog pathway component, smoothened (SMO), leading to activation of GLI transcription factors. Abbreviations: TGFβ-RI/II, TGFβ receptors I and II; BMP-RI/II, BMP receptors I and II; GLI-A: activator form of GLI transcription factors; ERK1/2: extracellular signal–regulated kinase 1/2; EE: early endosome.

Text mining of the figure suggests these Homo sapiens genes: SMO, TGFBR1, CEP128, SMAD7, SMAD4, SMURF1, SMAD2, SMAD1, SMAD5
